# L-glutamine:D-glutamyl-peptide 5-glutamyltransferase
KEGG reaction R04011

[Equation]
L-Glutamine + D-Glutamyl-peptide <=> Ammonia + 5-L-Glutamyl-D-glutamyl-peptide

[Compounds]
  Ammonia (C00014, NH3)
  L-Glutamine (C00064, C5H10N2O3)
  D-Glutamyl-peptide (C02671, C5H9N2O3R)
  5-L-Glutamyl-D-glutamyl-peptide (C16690, C10H16N3O6R)

[Substrate-product pairs]
  D-Glutamyl-peptide / 5-L-Glutamyl-D-glutamyl-peptide (RC00064)
  Ammonia / L-Glutamine (RC02798)

[Enzymes]
  D-glutamyltransferase (EC 2.3.2.1)

[Cross-references]
  RHEA: 35626
